SynGO synapse annotation of Sumo2
GO-CAM causal activity model. Organism: Mus musculus.
Rationale: An HA-SUMO2 knock-in mouse model was used to assess the synaptic localisation of SUMO2. SUMO2 was detected via the HA antibody and WT animals were used as negative control for each experiments (immunofluorescence, western blot). SUMO2 localises at both the pre and post-synaptic compartments. "Quantitative analyses of anti-HA immunosignals confirmed a partial co-localization of Sumo2 with pre- and post-synaptic markers at excitatory and inhibitory synapses (Figure 3, Figure 4A, 3B, and and4A-4C).4A-4C)." SUMO2 is ubiquitin-like modifier that covalently modifies lysine residues of target proteins.. Experimental description: anti-HA antibody was used as a HA_SUMO2 knock-in mouse line was studied anti-SUMO2 antibody are bad and cannot distinguish between SUMO2 and another paralogue, SUMO3, which is almost identical.

Annotated activities:
1. activity of Sumo2 [cell fractionation, confocal microscopy, immunodetection assay, qualitative western immunoblotting: PMID 37009224]
   occurs in: postsynapse (part of hippocampal mossy fiber to CA3 synapse) [PMID 37009224]

Gene products: Sumo2